Prostaglandin biosynthesis in Haemonchus contortus
Subsystem of Haecon_GEMv05, a genome-scale metabolic model of Haemonchus contortus. It holds 53 reactions and 17 genes.

reaction | equation | compartment | EC | gene rule | PMID
MAR01310 | 6-oxo-prostaglandin F1alpha <=> H2O + prostaglandin I2 | endoplasmic reticulum | - | - | 10534257
(5Z,13E)-(15S)-9alpha,11alpha-epidioxy-15-hydroxyprosta-5,13- dienoate E-isomerase | prostaglandin H2 => prostaglandin E2 | cytosol | 5.3.99.3 | V3C99_018914 | 10922363
MAR01324 | H2O + prostaglandin B2 <=> prostaglandin E2 | cytosol | - | - | 11447235
MAR01341 | H2O + prostaglandin-PGE2-glyceryl ester <=> glycerol + H+ + prostaglandin E2 | cytosol | 3.1.-.- | - | 11447235
MAR01342 | H2O + prostaglandin-PGE2-1-glyceryl ester <=> glycerol + H+ + prostaglandin E2 | cytosol | 3.1.-.- | - | 11447235
MAR01343 | H2O + prostaglandin-PGE2-3-glyceryl ester <=> glycerol + H+ + prostaglandin E2 | cytosol | 3.1.-.- | - | 11447235
MAR01347 | 2-arachidonoylglycerol + H2O <=> arachidonate + glycerol + H+ | cytosol | 3.5.1.99 | V3C99_009992 or V3C99_009994 | 12023533, 11585048
fatty acylamide amidohydrolase | arachidonate + ethanolamine => anandamide + H2O | cytosol | 3.5.1.99 | V3C99_009992 or V3C99_009994 | 11585048, 12023533, 12060782
MAR01355 | arachidonate + O2 => 8-peroxy-(5Z,9E,11Z,14Z)-eicosatetraenoate + H+ | cytosol | - | - | 2123555
MAR01356 | 8-peroxy-(5Z,9E,11Z,14Z)-eicosatetraenoate + ascorbate + O2 => 5,9-cyclo-6,8-cycloperoxy-12-hydroperoxy-(10E,14Z)-eicosadienoate + monodehydroascorbate | cytosol | - | - | 2123555
MAR01357 | 5,9-cyclo-6,8-cycloperoxy-12-hydroperoxy-(10E,14Z)-eicosadienoate + 2 ascorbate => 5,9-cyclo-6,8,12-trihydroxy-(10E,14Z)-eicosadienoic acid + 2 dehydroascorbic acid + H2O | cytosol | - | - | 2123555
MAR01358 | arachidonate + O2- => 9-peroxy-(5Z,7E,11Z,14Z)-eicosatetraenoate + H+ | cytosol | - | - | 2123555
MAR01359 | 9-peroxy-(5Z,7E,11Z,14Z)-eicosatetraenoate + ascorbate + O2 => 9,11-cycloperoxy-5-hydroperoxy-(6E,14Z)-eicosadienoate + monodehydroascorbate | cytosol | - | - | 2123555
MAR01360 | 9,11-cycloperoxy-5-hydroperoxy-(6E,14Z)-eicosadienoate + 2 ascorbate => 5,9,11-trihydroxyprosta-(6E,14Z)-dien-1-oate + 2 dehydroascorbic acid + H2O | cytosol | - | - | 2123555
MAR01361 | arachidonate + O2- => 11-peroxy-(5Z,8Z,12E,14Z)-eicosatetraenoate + H+ | cytosol | - | - | 2123555
MAR01362 | 11-peroxy-(5Z,8Z,12E,14Z)-eicosatetraenoate + ascorbate + O2 => 9,11-cycloperoxy-15-hydroperoxy-(5Z,13E)-eicosadienoate + monodehydroascorbate | cytosol | - | - | 2123555
MAR01363 | 9,11,15-trihydroxyprosta-(5Z,13E)-dien-1-oate + H2O <=> 9,11-cycloperoxy-15-hydroperoxy-(5Z,13E)-eicosadienoate + 4 H+ | cytosol | - | - | 2123555
MAR01364 | arachidonate + O2- => 12-peroxy-(5Z,8Z,10E,14Z)-eicosatetraenoate + H+ | cytosol | - | - | 2123555
MAR01365 | 12-peroxy-(5Z,8Z,10E,14Z)-eicosatetraenoate + ascorbate + O2 => 11,15-cyclo-12,14-cycloperoxy-8-hydroperoxy-(5Z,9E)-eicosadienoate + monodehydroascorbate | cytosol | - | - | 2123555
MAR01366 | 11,15-cyclo-12,14-cycloperoxy-8-hydroperoxy-(5Z,9E)-eicosadienoate + 4 H+ <=> 11,15-cyclo-8,12,14-trihydroxy-(5Z,9E)-eicosadienoic acid + H2O | cytosol | - | - | 2123555
MAR01315 | H2O + thromboxane A2 <=> thromboxane B2 | endoplasmic reticulum | - | - | -
NAD Dependent 11-Hydroxythromboxane B2 Dehydrogenase | 11-dehydro-thromboxane B2 + H+ + NADH <=> NAD+ + thromboxane B2 | cytosol | - | - | -
MAR01319 | 6-oxo-prostaglandin E1 + H+ + NADH <=> 6-oxo-prostaglandin F1alpha + NAD+ | cytosol | - | - | -
MAR01318 | 6-oxo-prostaglandin F1alpha <=> H2O + prostaglandin I2 | cytosol | - | - | -
MAR01320 | 6-oxo-prostaglandin F1alpha + 2 H+ + 2 NADH <=> H2O + 2 NAD+ + prostaglandin F1alpha | cytosol | - | - | -
MAR01322 | prostaglandin A2 <=> prostaglandin C2 | cytosol | 5.3.-.- | - | 234423
MAR01323 | prostaglandin B2 <=> prostaglandin C2 | cytosol | 5.3.3.9 | - | 234423
(5Z,13E)-(15S)-9alpha,11alpha,15-Trihydroxyprosta-5,13-dienoate:NAD+ 15-oxidoreductase | 15-keto-prostaglandin F2alpha + H+ + NADH <=> NAD+ + prostaglandin F2alpha | cytosol | - | - | -
(5Z,13E)-(15S)-9alpha,11alpha,15-trihydroxyprosta-5,13-dienoate:NADP+ 9-oxidoreductase | NADP+ + prostaglandin F2alpha => H+ + NADPH + prostaglandin E2 | cytosol | 1.1.1.184, 1.1.1.189 | V3C99_007878 | -
(5Z,13E)-(15S)-9alpha,11alpha-epidioxy-15-hydroxyprosta-5,13- dienoate D-isomerase | prostaglandin H2 => prostaglandin D2 | cytosol | 5.3.99.2 | V3C99_008196 or V3C99_010488 or V3C99_011365 or V3C99_011366 or V3C99_011368 or V3C99_011369 or V3C99_011370 or V3C99_011371 or V3C99_011372 | -
MAR01332 | H2O + prostaglandin J2 <=> prostaglandin D2 | cytosol | - | - | 9755286, 10200320, 11786541, 8521498
MAR01334 | 15-deoxy-PGD2 + H2O <=> prostaglandin D2 | cytosol | - | - | 8521498, 11786541
(5Z,13E)-(15S)-9alpha,15-dihydroxy-11-oxoprosta-5,13-dienoate:NADP+ 15-oxidoreductase | 15-dehydro-prostaglandin D2 + H+ + NADPH <=> NADP+ + prostaglandin D2 | cytosol | - | - | -
MAR01338 | 15-deoxy-delta-12,14-PGD2 + H2O <=> prostaglandin D2 | cytosol | - | - | -
MAR01383 | 9-deoxy-delta12-PGD2 + H2O <=> 2 H+ + prostaglandin D2 | cytosol | - | - | 9755286
MAR01333 | H2O + prostaglandin J2 <=> prostaglandin D2 | endoplasmic reticulum | - | - | 9755286, 10200320, 11786541, 8521498
MAR01335 | delta-12-prostaglandin J2 + H2O <=> prostaglandin D2 | endoplasmic reticulum | - | - | 9755286
MAR01337 | 13,14-dihydro-15-keto-PGD2 <=> 15-dehydro-prostaglandin D2 + 2 H+ | cytosol | - | - | -
MAR01345 | H2O + prostaglandin-PGB2-glyceryl ester <=> prostaglandin-PGE2-glyceryl ester | cytosol | - | - | 11447235
MAR01352 | 1-lyso-2-arachidonoyl-phosphatidate + H2O <=> 2-arachidonoylglycerol + Pi | cytosol | 3.1.3.4 | V3C99_014798 | 11641243
MAR01370 | GSH + prostaglandin A2 <=> S-(PGA2)-glutathione | cytosol | 2.5.1.18 | V3C99_001285 or V3C99_002273 or V3C99_008196 or V3C99_010488 or V3C99_011365 or V3C99_011366 or V3C99_011368 or V3C99_011369 or V3C99_011370 or V3C99_011371 or V3C99_011372 or V3C99_018865 | 9755286
MAR01374 | 15-deoxy-delta-12,14-PGJ2 + H2O <=> delta-12-prostaglandin J2 | cytosol | - | - | -
MAR01373 | delta-12-prostaglandin J2 <=> prostaglandin J2 | cytosol | - | - | -
MAR01367 | GSH + prostaglandin J2 <=> S-(PGJ2)-glutathione | cytosol | 1.1.1.188, 2.5.1.18 | V3C99_001285 or V3C99_002273 or V3C99_008196 or V3C99_010488 or V3C99_011365 or V3C99_011366 or V3C99_011368 or V3C99_011369 or V3C99_011370 or V3C99_011371 or V3C99_011372 or V3C99_018865 | 9755286
MAR01375 | 15-deoxy-prostaglandin J2 + H2O <=> prostaglandin J2 | cytosol | - | - | 10200320, 8521498, 11786541
MAR01376 | 15-deoxy-prostaglandin J2 + H2O <=> delta-12-prostaglandin J2 | cytosol | - | - | 11786541, 8521498
MAR01379 | delta-12-prostaglandin J2 + GSH <=> S-(9-deoxy-delta9,12-PGD2)-glutathione | cytosol | 2.5.1.18 | V3C99_001285 or V3C99_002273 or V3C99_008196 or V3C99_010488 or V3C99_011365 or V3C99_011366 or V3C99_011368 or V3C99_011369 or V3C99_011370 or V3C99_011371 or V3C99_011372 or V3C99_018865 | 9755286
MAR01384 | 9-deoxy-delta12-PGD2 + GSH <=> S-(9-deoxy-delta12-PGD2)-glutathione | cytosol | 2.5.1.18 | V3C99_001285 or V3C99_002273 or V3C99_008196 or V3C99_010488 or V3C99_011365 or V3C99_011366 or V3C99_011368 or V3C99_011369 or V3C99_011370 or V3C99_011371 or V3C99_011372 or V3C99_018865 | 9755286
MAR01389 | 15(S)-HETrE + H2O <=> 15-HpETrE + 2 H+ | cytosol | - | - | 10617998, 1329675
MAR01394 | prostaglandin E1 <=> prostaglandin H1 | cytosol | 5.3.99.3 | V3C99_018914 | 9732298, 9115911
MAR01398 | GSH + prostaglandin A1 <=> S-(PGA1)-glutathione | cytosol | 2.5.1.18 | V3C99_001285 or V3C99_002273 or V3C99_008196 or V3C99_010488 or V3C99_011365 or V3C99_011366 or V3C99_011368 or V3C99_011369 or V3C99_011370 or V3C99_011371 or V3C99_011372 or V3C99_018865 | 9755286
MAR01401 | prostaglandin A1 <=> prostaglandin C1 | cytosol | 5.3.3.9 | - | 234423
MAR01402 | prostaglandin B1 <=> prostaglandin C1 | cytosol | 5.3.3.9 | - | 234423